Relations of Homo sapiens 4a-Carboxy-4b-methyl-5a-cholesta-8,24-dien-3b-ol in Recon X, through Pathway Commons
These relations were computed from reaction records, so a cited paper may support only one of the underlying steps.

4a-Carboxy-4b-methyl-5a-cholesta-8,24-dien-3b-ol is produced from 14-demethyllanosterol [PMID 6299366, 7430141, 14653780]; 3-dehydro-4-methylzymosterol [PMID 7946524, 10369263, 11969204, 12837764, 14506130].
4a-Carboxy-4b-methyl-5a-cholesta-8,24-dien-3b-ol is used to produce 14-demethyllanosterol [PMID 6299366, 7430141, 14653780]; 3-dehydro-4-methylzymosterol [PMID 7946524, 10369263, 11969204, 12837764, 14506130].